Pathway figure: Overview of the stress-activated protein kinase (SAPK) pathway
Paper: Stress-Activated Protein Kinases in Spinal Cord Injury: Focus on Roles of p38. Yoshitoshi Kasuya, et al. Int J Mol Sci. 2018 Mar;19(3):867. PMC5877728, F1
Automatic matches of the figure's words to Homo sapiens gene names (unchecked): TNIK, TAB1, ZAP70
Automatic matches of the figure's words to Mus musculus gene names (unchecked): Tnik, Tab1, Zap70, ap, Apk

Caption: (A) Overview of the stress-activated protein kinase (SAPK) pathway. SAPKs, c-Jun N-terminal kinases (JNKs), and p38 mitogen-activated protein kinases (MAPKs) are activated in response to a variety of cellular stresses through a three-step pathway (MAP3K/MAP2K/MAPK). In addition to this canonical pathway, several pathways for p38 activation have been demonstrated. (B) Overview of the SAPK-mediated neuronal degeneration after spinal cord injury (SCI). JNK contributes to neuronal degeneration in a direct manner and also induces neuronal dysfunction in an indirect manner through oligodendrocytic cell-death-associated demyelination. p38 predominantly orchestrates SCI-triggered inflammatory responses such as activation of microglia, production of inflammatory and neurotoxic mediators from infiltrated leukocytes and activated microglia, and reactive astrogliosis. Reactive astrogliosis shows bidirectional effects on neuronal regeneration after SCI.
